MNXR165734: glycerophospholipid arachidonoyl-transferase (CoA-independent)

Reaction: a 1-O-alkyl-sn-glycero-3-phosphoethanolamine + a 1-alkyl-2-(5Z,8Z,11Z,14Z)-eicosatetraenoyl-sn-glycero-3-phosphocholine = a 1-O-alkyl-sn-glycero-3-phosphocholine + a 1-O-alkyl-2-(5Z,8Z,11Z,14Z)-eicosatetraenoyl-sn-glycero-3-phosphoethanolamine
Not balanced or not checked.
Compounds:
- a 1-O-alkyl-sn-glycero-3-phosphoethanolamine (MNXM1108122; chebi:76168), C5H13NO6P*, charge 0, SMILES [*]OC[C@@H](O)COP(=O)([O-])OCC[NH3+]
- a 1-alkyl-2-(5Z,8Z,11Z,14Z)-eicosatetraenoyl-sn-glycero-3-phosphocholine (MNXM734206; chebi:28894), C28H49NO7P*, charge 0, SMILES [*]OC[C@H](COP(=O)([O-])OCC[N+](C)(C)C)OC(=O)CCC/C=C\C/C=C\C/C=C\C/C=C\CCCCC
- a 1-O-alkyl-sn-glycero-3-phosphocholine (MNXM727572; chebi:30909), C8H19NO6P*, charge 0, SMILES [*]OC[C@@H](O)COP(=O)([O-])OCC[N+](C)(C)C
- a 1-O-alkyl-2-(5Z,8Z,11Z,14Z)-eicosatetraenoyl-sn-glycero-3-phosphoethanolamine (MNXM729319; chebi:76251), C25H43NO7P*, charge 0, SMILES [*]OC[C@H](COP(=O)([O-])OCC[NH3+])OC(=O)CCC/C=C\C/C=C\C/C=C\C/C=C\CCCCC
EC numbers: 2.3.1.147 (glycerophospholipid arachidonoyl-transferase (CoA-independent))

The same reaction in each source database:
- Rhea 15409: a 1-alkyl-2-(5Z,8Z,11Z,14Z)-eicosatetraenoyl-sn-glycero-3-phosphocholine + a 1-O-alkyl-sn-glycero-3-phosphoethanolamine = a 1-O-alkyl-2-(5Z,8Z,11Z,14Z)-eicosatetraenoyl-sn-glycero-3-phosphoethanolamine + a 1-O-alkyl-sn-glycero-3-phosphocholine
